iLB1027_lipid: Cofactor biosynthesis: Carnitine biosynthesis
Organism: Phaeodactylum tricornutum CCAP 1055/1
5 reactions and 4 genes.

1. Trimethyl lysine methyltransferase
   3 S-Adenosyl-L-methionine + L-Lysine → 3 S-Adenosyl-L-homocysteine + 3 H+ + N6,N6,N6-Trimethyl-L-lysine  (cytosol)

2. Trimethyl lysine dioxygenase
   2-Oxoglutarate + O2 + N6,N6,N6-Trimethyl-L-lysine → 3-Hydroxy-N6,N6,N6-trimethyl-L-lysine + CO2 + Succinate  (mitochondria)
   Genes: PHATRDRAFT_49480

3. 3-hydroxy-trimethyl lysine aldolase
   3-Hydroxy-N6,N6,N6-trimethyl-L-lysine → 4-Trimethylammoniobutanal + Glycine  (mitochondria)
   Genes: PHATRDRAFT_49372

4. Trimethylammoniobutanal dehydrogenase
   4-Trimethylammoniobutanal + H2O + NAD+ → Gamma-butyrobetaine + 2 H+ + NADH  (mitochondria)
   Genes: PHATRDRAFT_31906

5. Gamma-butyrobetaine dioxygenase
   2-Oxoglutarate + Gamma-butyrobetaine + O2 → CO2 + L-Carnitine + Succinate  (mitochondria)
   Genes: PHATRDRAFT_41243